Category: Bombesin/neuromedin-B/ranatensin
Organism: Homo sapiens
Source: UniProt family, family

Members (2):
- GRP, NMB